MNXR177179: RXN-8318.c

Reaction: PG(18:2(9Z,12Z)/16:0) = 1-linoleoyl-2-(3E)-hexadecenoyl-phosphatidylglycerol
Not balanced or not checked.
Compounds:
- PG(18:2(9Z,12Z)/16:0) (MNXM7975; chebi:89351), C40H75O10P, charge 0, SMILES CCCCC/C=C\C/C=C\CCCCCCCC(=O)OC[C@H](COP(=O)(O)OC[C@@H](O)CO)OC(=O)CCCCCCCCCCCCCCC
- 1-linoleoyl-2-(3E)-hexadecenoyl-phosphatidylglycerol (MNXM7979; metacycM:CPD-2185), C40H72O10P, charge -1, SMILES CCCCC/C=C\C/C=C\CCCCCCCC(=O)OC[C@H](COP(=O)([O-])OC[C@@H](O)CO)OC(=O)C/C=C/CCCCCCCCCCCC
EC numbers: 1.14.99.-

The same reaction in each source database:
- ModelSEED rxn24805 (RXN-8318.c): 1-(9Z,12Z-octadecadienoyl)-2-hexadecanoyl-sn-glycero-3-phospho-(1'-sn-glycerol) = 2 H+ + 1-(9Z,12Z-octadecadienoyl)-2-(3E-hexadecenoyl)-sn-glycero-3-phospho-(1'-sn-glycerol)
- ModelSEED rxn24806 (RXN-8318.d): 1-(9Z,12Z-octadecadienoyl)-2-hexadecanoyl-sn-glycero-3-phospho-(1'-sn-glycerol) = 2 H+ + 1-(9Z,12Z-octadecadienoyl)-2-(3E-hexadecenoyl)-sn-glycero-3-phospho-(1'-sn-glycerol)
